transcription factor creb and its extracellular signals

Organism: Homo sapiens
Source: BioCarta (as imported by the Pathway Interaction Database) crebpathway

Steps (the source gives no order; links and order are inferred where one step's product is used by another):

Step 1. Complex assembly
Inputs: GF R + GF [extracellular region]
Outputs: GF/GF R
Where:
  GF/GF R = complex of GF R, GF
Leads to: step 2, step 7

Step 2.
Inputs: PI3K
Outputs: PI3K {active}
Catalysed by: GF/GF R
Where:
  PI3K = complex of PI3K regulatory subunit polypeptide 1 (PIK3R1), phosphatidylinositol-4,5-bisphosphate 3-kinase (PIK3CA)
  PI3K {active} = complex of PI3K regulatory subunit polypeptide 1 (PIK3R1), phosphatidylinositol-4,5-bisphosphate 3-kinase (PIK3CA)
Leads to: step 3

Step 3.
Inputs: PIP2
Outputs: PIP3
Catalysed by: PI3K {active}
Leads to: step 4

Step 4.
Inputs: PDK-1 (PDPK1)
Outputs: PDK-1 (PDPK1) {active}
Catalysed by: PIP3
Leads to: step 5

Step 5.
Inputs: AKT (AKT1)
Outputs: AKT (AKT1) {active}
Catalysed by: PDK-1 (PDPK1) {active}
Leads to: step 6

Step 6.
Inputs: CREB/CREB
Outputs: CREB/CREB {active}
Compartment: nucleus
Catalysed by: AKT (AKT1) {active}
Where:
  CREB/CREB = complex of 2 CREB (CREB1)
  CREB/CREB {active} = complex of 2 CREB (CREB1)

Step 7.
Inputs: SHC/GRB2/SOS-1
Outputs: SHC/GRB2/SOS-1 {active}
Catalysed by: GF/GF R
Where:
  SHC/GRB2/SOS-1 = complex of GRB2, SHC (SHC1), Sos1
  SHC/GRB2/SOS-1 {active} = complex of GRB2, SHC (SHC1), Sos1
Leads to: step 8

Step 8.
Inputs: RAS (HRAS) + gtp
Outputs: RAS (HRAS) {active} + guanosine diphosphate
Catalysed by: SHC/GRB2/SOS-1 {active}

Step 9. Complex assembly
Inputs: CAMKII (8) + 2 CaM/Ca ++
Outputs: CAMKII/CaM/Ca ++/CaM/Ca ++
Where:
  CAMKII (8) = complex of 8 CAMKII
  CAMKII = any of calcium/calmodulin-dependent protein kinase (CaM kinase) II alpha (CAMK2A), CaM2 (CAMK2B), calcium/calmodulin-dependent protein kinase (CaM kinase) II gamma (CAMK2G), calcium/calmodulin-dependent protein kinase (CaM kinase) II delta (CAMK2D)
  CaM/Ca ++ = complex of CaM, calcium
  CaM = any of Similar to CaM1, Similar to CaM2, CaM1, CaM2 (CAMK2B), CaM3, Similar to CaM3
  CAMKII/CaM/Ca ++/CaM/Ca ++ = complex of 2 CaM, 8 CAMKII, 2 calcium
Leads to: step 10

Step 10. Complex assembly
Inputs: CAMKII/CaM/Ca ++/CaM/Ca ++ + 2 CaM/Ca ++
Outputs: CAMKII/CaM/Ca ++/CaM/Ca ++/CaM/Ca ++/CaM/Ca ++
Where:
  CAMKII/CaM/Ca ++/CaM/Ca ++/CaM/Ca ++/CaM/Ca ++ = complex of 4 CaM, 8 CAMKII, 4 calcium
Leads to: step 11

Step 11.
Inputs: CAMKII/CaM/Ca ++/CaM/Ca ++/CaM/Ca ++/CaM/Ca ++
Outputs: CAMKII/CaM/Ca ++/CaM/Ca ++/CaM/Ca ++/CaM/Ca ++ {active}
Where:
  CAMKII/CaM/Ca ++/CaM/Ca ++/CaM/Ca ++/CaM/Ca ++ {active} = complex of 4 CaM, 8 CAMKII, 4 calcium
Leads to: step 12

Step 12.
Inputs: CREB/CREB
Outputs: CREB/CREB {active}
Compartment: nucleus
Catalysed by: CAMKII/CaM/Ca ++/CaM/Ca ++/CaM/Ca ++/CaM/Ca ++ {active}

Step 13. Complex assembly
Inputs: NT (neurotransmitter) [extracellular region] + GPCR/AC/G-alpha-s
Outputs: NT/GPCR/AC/G-alpha-s
Where:
  GPCR/AC/G-alpha-s = complex of G-alpha-S (GNAS), AC, GPCR
  NT/GPCR/AC/G-alpha-s = complex of G-alpha-S (GNAS), NT (neurotransmitter), AC, GPCR
Leads to: step 14

Step 14.
Inputs: atp
Outputs: cyclic amp
Catalysed by: NT/GPCR/AC/G-alpha-s
Leads to: step 15

Step 15.
Inputs: PKA
Outputs: PKA {active}
Catalysed by: cyclic amp
Where:
  PKA = complex of PKA regulatory type II alpha (PRKAR2A), PKA regulatory type II beta (PRKAR2B), PKA catalytic gamma (PRKACG), PKA regulatory type I alpha (PRKAR1A), PKA catalytic beta (PRKACB), PKA regulatory type I beta (PRKAR1B)
  PKA {active} = complex of PKA regulatory type II alpha (PRKAR2A), PKA regulatory type II beta (PRKAR2B), PKA catalytic gamma (PRKACG), PKA regulatory type I alpha (PRKAR1A), PKA catalytic beta (PRKACB), PKA regulatory type I beta (PRKAR1B)
Leads to: step 16

Step 16.
Inputs: CREB/CREB
Outputs: CREB/CREB {active}
Compartment: nucleus
Catalysed by: PKA {active}

Step 17. Transport
Inputs: calcium [extracellular region]
Outputs: calcium [cytoplasm]
Leads to: step 18, step 20

Step 18.
Inputs: PKC
Outputs: PKC {active}
Catalysed by: calcium [cytoplasm] | DAG
Where:
  PKC = any of PKC-alpha (PRKCA), PKC-beta (PRKCB)
  PKC {active} = any of PKC-alpha (PRKCA), PKC-beta (PRKCB)
Leads to: step 19

Step 19.
Inputs: RAS (HRAS) + gtp
Outputs: RAS (HRAS) {active} + guanosine diphosphate
Catalysed by: PKC {active}

Step 20. Complex assembly
Inputs: CaM + calcium [cytoplasm]
Outputs: CaM/Ca ++

Step 21.
Inputs: p90RSK (RPS6KA1)
Outputs: p90RSK (RPS6KA1) {active}
Catalysed by: ERK1/ERK2 {active}
Where:
  ERK1/ERK2 {active} = any of ERK1 (MAPK3), ERK2 (MAPK1)
Leads to: step 22

Step 22.
Inputs: CREB/CREB
Outputs: CREB/CREB {active}
Compartment: nucleus
Catalysed by: p90RSK (RPS6KA1) {active}

Step 23.
Inputs: MSK1 (RPS6KA5)
Outputs: MSK1 (RPS6KA5) {active}
Catalysed by: p38 (MAPK14) {active}
Leads to: step 24

Step 24.
Inputs: CREB/CREB
Outputs: CREB/CREB {active}
Compartment: nucleus
Catalysed by: MSK1 (RPS6KA5) {active}

Step 25. Gene expression
Activators (+): CREB/CREB {active} [nucleus]

Participating genes (27): AKT1, CAMK2A, CAMK2B, CAMK2D, CAMK2G, CREB1, GNAS, GRB2, HRAS, MAPK1, MAPK14, MAPK3, PDPK1, PIK3CA, PIK3R1, PRKACB, PRKACG, PRKAR1A, PRKAR1B, PRKAR2A, PRKAR2B, PRKCA, PRKCB, RPS6KA1, RPS6KA5, SHC1, SOS1